Text mining of the figure suggests these Homo sapiens genes: TFEB, LYN, ATG12, ATG16L1, ULK1, ATG5, ATG13

Caption: Nutrient deprivation and organelle damage trigger macro-autophagy in cardiac myocytes (reviewed in ()). Assembly of the phagophore (the initiation of the double membrane) is activated by class III phosphatidylinositol 3-kinase (PtdIns3K) catalyzed generation of phosphatydil inositol 3-phosphate (PtdIns3P) to recruit PtdIns3P-binding proteins. A protein complex is formed comprised of Vps15 homolog phosphoinositide-3-kinase, regulatory subunit 4 (PIK3R4), the Vps34 homolog phosphatidylinositol 3-kinase, catalytic subunit type 3 (PIK3C3), and the Vps30/Atg6 homolog Beclin 1. This interacts with AMBRA1 (not shown) and ATG14, and also contain the BECN1-interacting protein UV radiation resistance associated (UVRAG, not shown) and SH3-domain GRB2-like endophilin B1 (SH3GLB1/Bif-1, not shown) to promote autophagosome formation. Autophagosome formation has been shown to be initiated at multiple sites including the mitochondria-associated membrane, endoplasmic reticulum, the ER-golgi interface and the plasma membrane. PtdIns3P at the ER triggers the recruitment of the PtdIns3P-binding protein ZFYVE1/DFCP1 (zinc finger, FYVE domain containing 1) protein and WD repeat domain, phosphoinositide interacting 2 protein (WIPI2) to from a PtdIns3P-enriched ER-associated structure termed the omegasome for its Ω-like shape. Elongation and expansion of the phagophore membrane takes place by the Atg12–Atg5-Atg16 and Atg8 conjugation systems, which are ubiquitin like conjugation systems. The Atg12–Atg5-Atg16 complex catalyzes the lipidation of Atg8 by Atg4-mediated cleavage followed by covalent linkage to phosphatidylethanolamine. Mammalian Atg8 homologs, namely, the microtubule-associated protein 1 light chain 3 (MAP1LC3/LC3) and GABA (A) receptor-associated protein (GABARAP) subfamily proteins are involved in membrane expansion and also interact with adaptor proteins that bind ubiquitinated proteins (as cargo) to sequester them within the autophagosomes. Adaptor proteins such as p62, NBR1, NDP52, VCP and optineurin interact with ubiquitinated proteins through a ubiquitin-binding domain (UBA) and with LC3 family of proteins via a LC3-interacting region (LIR). After closure of the double membrane, autophagosome-lysosome fusion occurs in a manner dependent upon lysosomal pH (requires acidified lysosomes) and regulated by Rab7, SNARE and HOPS complex proteins. This is followed by intralysosomal degradation of autophagosome contents with recycling of basic building blocks back to the cytosol, completing the process of autophagy. Lysosomes harbor the LYNUS complex on their cytosolic face, which is comprised of mTOR complexed with the lysosomal proton pump, Ragulator, Rag GTPases, GAP (GTPase activating) and GEF (GTP exchange factor) proteins and Rheb GTPase. The LYNUS complex activates mTOR during the nutrient replete state which phosphorylates the TFEB family of transcription factors (reviewed in (, )). Phosphorylated TFEB on lysosome membrane exists in equilibrium with a pool that is bound to cytosolic 14–3-3 proteins. Activated mTOR inactivates autophagy via phosphorylation of ULK1 and ATG13. Nutrient depletion induces the LYNUS complex to unravel, whereby mTOR becomes inactive relieving the constitutive phosphorylation of TFEB. Simultaneously, release of lysosome calcium via activation of the mucolipin channel activates calcineurin, which dephosphorylates TFEB to unmask its nuclear nuclear localization signal. Nuclear TFEB activates transcription of autophagy and lysosome genes, and induces autophagosome formation and lysosome biogenesis to upregulate flux through the macro-autophagy pathway. These lysosomal degradative processes generate nutrients that provide energy and support various metabolic functions (reviewed in ()), and destroy invading organisms in immune cells via the process of xenophagy and enable antigen presentation to mount an immune response (reviewed in ().
Paper: Lysosomes Mediate Benefits of Intermittent Fasting in Cardiometabolic Disease: The Janitor is the Undercover Boss. Kartik Mani, et al. Compr Physiol. 2018 Sep 14;8(4):1639-1667. PMC6423516, Figure 2:
Pathway figure: Lysosomes Mediate Benefits of Intermittent Fasting in Cardiometabolic Disease: The Janitor is the Undercover Boss.
